Quinethazone Action Pathway
Source: PathBank, through Pathway Commons. Organism: Homo sapiens.
Genes (36): ATP1A1, ATP1A2, ATP1A3, ATP1A4, ATP1B1, ATP1B2, ATP1B3, CLCNKA, CLIC2, FXYD2, HCN4, SCN5A, SCNN1A, SCNN1B, SCNN1D, SCNN1G, SLC12A1, SLC12A3, SLC12A6, SLC14A2, SLC1A1, SLC22A2, SLC22A6, SLC38A4, SLC3A1, SLC3A2, SLC4A1, SLC6A20, SLC7A5, SLC7A6, SLC7A7, SLC7A8, SLC7A9, SNTA1, SNTB1, SNTB2
Small molecules (12): L-alpha-amino acid; L-cysteine; Quinethazone; amino acid; chloride; hydrogencarbonate; organic anion; organic cation; potassium(1+); proline; sodium(1+); urea
The pairs below are inferred automatically from reactions and complexes. Any citations are for those, not for the pair itself.

Network:
Each of ATP1A1, ATP1A2, ATP1A3, ATP1A4, ATP1B1, ATP1B2, ATP1B3 catalyses a step that precedes the step catalysed by SCN5A, SCNN1A, SCNN1B, SCNN1D, SCNN1G [PMID 1309946, 1325650, 2430951, 2477373, 2559024, 2838329 and 51 more]; SLC12A1 [PMID 2430951, 2477373, 2559024, 2838329, 7629105, 8640224 and 17 more]; SLC12A3 [PMID 2430951, 2477373, 2559024, 2838329, 8528245, 8670281 and 16 more]; SLC12A6 [PMID 2430951, 2477373, 2559024, 2838329, 8663127, 8798450 and 20 more]; SLC1A1 [PMID 2430951, 2477373, 2559024, 2838329, 7521911, 7791878 and 22 more]; SLC38A4 [PMID 1348489, 1376926, 7534987, 8833915, 8954799, 9159180 and 12 more]; SLC3A2 [PMID 1348489, 1376926, 2430951, 2477373, 2559024, 2838329 and 31 more]; SLC6A20 [PMID 2430951, 2477373, 2559024, 2838329, 8798450, 8833915 and 16 more]; SLC7A6 [PMID 2430951, 2477373, 2559024, 2838329, 8798450, 8833915 and 16 more]; SLC7A7 [PMID 2430951, 2477373, 2559024, 2838329, 8798450, 8833915 and 19 more]; SNTA1, SNTB1, SNTB2.
CLCNKA catalyses a step that precedes the step catalysed by SLC12A1 [PMID 1315307, 1321750, 1379744, 1664410, 1849271, 2155780 and 51 more]; SLC12A3 [PMID 1315307, 1321750, 1379744, 1664410, 1849271, 2155780 and 51 more]; SLC6A20.
CLIC2 catalyses a step that precedes the step catalysed by SLC12A1, SLC12A3, SLC6A20.
FXYD2 catalyses a step that precedes the step catalysed by SCN5A, SCNN1A, SCNN1B, SCNN1D, SCNN1G [PMID 1309946, 1325650, 2430951, 2477373, 2559024, 2838329 and 51 more]; SLC12A1 [PMID 2430951, 2477373, 2559024, 2838329, 7629105, 8640224 and 11 more]; SLC12A3 [PMID 2430951, 2477373, 2559024, 2838329, 8528245, 8798450 and 11 more]; SLC12A6 [PMID 2430951, 2477373, 2559024, 2838329, 8663127, 8798450 and 13 more]; SLC1A1 [PMID 2430951, 2477373, 2559024, 2838329, 7521911, 7791878 and 18 more]; SLC38A4, SNTA1, SNTB1, SNTB2; SLC3A2, SLC7A7 [PMID 2430951, 2477373, 2559024, 2838329, 8798450, 8918259 and 13 more]; SLC6A20 [PMID 2430951, 2477373, 2559024, 2838329, 8798450, 8918259 and 9 more]; SLC7A6 [PMID 2430951, 2477373, 2559024, 2838329, 8798450, 8918259 and 9 more].
HCN4 catalyses a step that precedes the step catalysed by SCN5A, SCNN1A, SCNN1B, SCNN1D, SCNN1G, SLC12A3, SLC12A6, SLC1A1, SLC38A4, SLC3A2, SLC6A20, SLC7A6, SLC7A7, SNTA1, SNTB1, SNTB2; SLC12A1 [PMID 7629105, 8640224, 9023774, 9230439, 9355073, 9452476 and 55 more].
Each of SCN5A, SCNN1A, SCNN1B, SCNN1D, SCNN1G catalyses a step that precedes the step catalysed by ATP1A1, ATP1A2, ATP1A3, ATP1A4, ATP1B1, ATP1B2, ATP1B3, FXYD2 [PMID 1309946, 1325650, 2430951, 2477373, 2559024, 2838329 and 51 more]; HCN4.
SLC12A1 catalyses a step that precedes the step catalysed by ATP1A1, ATP1A2, ATP1A3, ATP1A4, ATP1B1, ATP1B2, ATP1B3 [PMID 2430951, 2477373, 2559024, 2838329, 7629105, 8640224 and 15 more]; CLCNKA [PMID 1315307, 1321750, 1379744, 1664410, 1849271, 2155780 and 49 more]; CLIC2; FXYD2 [PMID 2430951, 2477373, 2559024, 2838329, 7629105, 8640224 and 9 more]; HCN4 [PMID 7629105, 8640224, 9023774, 9230439, 9452476, 9831708 and 53 more]; SLC12A6 [PMID 7629105, 8640224, 8663127, 10187864, 10347194, 10600773 and 7 more].
SLC12A3 catalyses a step that precedes the step catalysed by ATP1A1, ATP1A2, ATP1A3, ATP1A4, ATP1B1, ATP1B2, ATP1B3 [PMID 2430951, 2477373, 2559024, 2838329, 8528245, 8670281 and 14 more]; CLCNKA [PMID 1315307, 1321750, 1379744, 1664410, 1849271, 2155780 and 49 more]; CLIC2, HCN4; FXYD2 [PMID 2430951, 2477373, 2559024, 2838329, 8528245, 8798450 and 9 more]; SLC12A6 [PMID 8528245, 8663127, 8670281, 8812482, 10187864, 10347194 and 7 more].
SLC12A6 catalyses a step that precedes the step catalysed by ATP1A1, ATP1A2, ATP1A3, ATP1A4, ATP1B1, ATP1B2, ATP1B3 [PMID 2430951, 2477373, 2559024, 2838329, 8663127, 8798450 and 19 more]; FXYD2 [PMID 2430951, 2477373, 2559024, 2838329, 8663127, 8798450 and 12 more]; HCN4; SLC12A1 [PMID 7629105, 8640224, 8663127, 9355073, 9585600, 10187864 and 8 more]; SLC12A3 [PMID 8528245, 8663127, 8670281, 8812482, 10187864, 10347194 and 8 more]; SLC6A20 [PMID 8663127, 10187864, 10347194, 10600773, 12657561, 12739168 and 6 more].
SLC1A1 catalyses a step that precedes the step catalysed by ATP1A1, ATP1A2, ATP1A3, ATP1A4, ATP1B1, ATP1B2, ATP1B3 [PMID 2430951, 2477373, 2559024, 2838329, 7521911, 7791878 and 19 more]; FXYD2 [PMID 2430951, 2477373, 2559024, 2838329, 7521911, 7791878 and 15 more]; HCN4.
SLC38A4 catalyses a step that precedes the step catalysed by ATP1A1, ATP1A2, ATP1A3, ATP1A4, ATP1B1, ATP1B2, ATP1B3 [PMID 1348489, 1376926, 7534987, 8833915, 8954799, 9159180 and 12 more]; FXYD2, HCN4.
SLC3A2 catalyses a step that precedes the step catalysed by ATP1A1, ATP1A2, ATP1A3, ATP1A4, ATP1B1, ATP1B2, ATP1B3 [PMID 1348489, 1376926, 2430951, 2477373, 2559024, 2838329 and 27 more]; FXYD2 [PMID 2430951, 2477373, 2559024, 2838329, 8798450, 8918259 and 9 more]; HCN4.
SLC6A20 catalyses a step that precedes the step catalysed by ATP1A1, ATP1A2, ATP1A3, ATP1A4, ATP1B1, ATP1B2, ATP1B3 [PMID 2430951, 2477373, 2559024, 2838329, 8798450, 8833915 and 15 more]; CLCNKA, CLIC2, HCN4; FXYD2 [PMID 2430951, 2477373, 2559024, 2838329, 8798450, 8918259 and 8 more]; SLC12A6 [PMID 8663127, 10187864, 10347194, 10600773, 12657561, 12739168 and 6 more].
SLC7A6 catalyses a step that precedes the step catalysed by ATP1A1, ATP1A2, ATP1A3, ATP1A4, ATP1B1, ATP1B2, ATP1B3 [PMID 2430951, 2477373, 2559024, 2838329, 8798450, 8833915 and 16 more]; FXYD2 [PMID 2430951, 2477373, 2559024, 2838329, 8798450, 8918259 and 9 more]; HCN4.
SLC7A7 catalyses a step that precedes the step catalysed by ATP1A1, ATP1A2, ATP1A3, ATP1A4, ATP1B1, ATP1B2, ATP1B3 [PMID 2430951, 2477373, 2559024, 2838329, 8798450, 8833915 and 15 more]; FXYD2 [PMID 2430951, 2477373, 2559024, 2838329, 8798450, 8918259 and 9 more]; HCN4.
Each of SNTA1, SNTB1, SNTB2 catalyses a step that precedes the step catalysed by ATP1A1, ATP1A2, ATP1A3, ATP1A4, ATP1B1, ATP1B2, ATP1B3, FXYD2, HCN4.
Each of ATP1A1, ATP1A2, ATP1A3, ATP1A4, ATP1B1, ATP1B2, ATP1B3 controls transport of the chemical sodium(1+) [PMID 2430951, 2477373, 2559024, 2838329, 8798450, 8918259 and 7 more]; potassium(1+) [PMID 2430951, 2477373, 2559024, 2838329, 8798450, 8833915 and 10 more].
CLCNKA controls transport of the chemical chloride [PMID 1315307, 1321750, 1379744, 1664410, 1849271, 2155780 and 47 more].
CLIC2 controls transport of the chemical chloride.
FXYD2 controls transport of the chemical potassium(1+), sodium(1+) [PMID 2430951, 2477373, 2559024, 2838329, 8798450, 8918259 and 7 more].
HCN4 controls transport of the chemical sodium(1+); potassium(1+) [PMID 9023774, 9230439, 9452476, 9831708, 10025409, 10219239 and 51 more].
Each of SCN5A, SCNN1A, SCNN1B, SCNN1D, SCNN1G controls transport of the chemical sodium(1+) [PMID 1309946, 1325650, 7720699, 8626462, 8987816, 9037075 and 38 more].
SLC12A1 controls transport of the chemical chloride, potassium(1+) [PMID 7629105, 8640224, 10617769, 12657561, 12739168]; sodium(1+) [PMID 7629105, 8640224].
SLC12A3 controls transport of the chemical chloride [PMID 8528245, 8670281, 8812482, 12739168]; sodium(1+) [PMID 8528245, 8812482].
SLC12A6 controls transport of the chemical chloride, potassium(1+) [PMID 8663127, 10187864, 10347194, 10600773, 12106695, 12368912 and 3 more].
SLC14A2 controls transport of the chemical urea [PMID 2490366, 7989337, 8063771, 8559252, 8647271, 8806637 and 14 more].
SLC1A1 controls transport of the chemical L-alpha-amino acid; sodium(1+) [PMID 7521911, 7791878, 7859077, 7914198, 9108121, 11242046 and 2 more].
SLC22A2 controls transport of the chemical organic cation.
SLC22A6 controls transport of the chemical Quinethazone, organic anion.
SLC38A4 controls transport of the chemical L-alpha-amino acid, sodium(1+).
Each of SLC3A1, SLC7A9 controls transport of the chemical L-cysteine.
SLC3A2 controls transport of the chemical L-alpha-amino acid, amino acid; sodium(1+) [PMID 9878049, 10903140].
SLC4A1 controls transport of the chemical hydrogencarbonate [PMID 2594752, 3015590, 7506871, 7530501, 7683425, 7923606 and 11 more].
SLC6A20 controls transport of the chemical chloride [PMID 15632147, 18195088, 18400692, 19184091, 19657969]; proline; sodium(1+) [PMID 15632147].
Each of SLC7A5, SLC7A8 controls transport of the chemical amino acid.
Each of SLC7A6, SLC7A7 controls transport of the chemical L-alpha-amino acid; sodium(1+) [PMID 9878049, 10903140].
Each of SNTA1, SNTB1, SNTB2 controls transport of the chemical sodium(1+).
Found in complexes with one another: ATP1A1, ATP1A2, ATP1A3, ATP1A4, ATP1B1, ATP1B2, ATP1B3, FXYD2 [PMID 14681455, 18075585, 19542013, 21228272, 25772291, 35803952 and 1 more].
Found in complexes with one another: SLC3A2, SLC7A5 [PMID 9751058, 14681455, 30867591, 33758168].
Found in complexes with one another: SLC3A2, SLC7A6 [PMID 10903140, 11311135, 14681455, 23940088, 36830670].
Found in complexes with one another: SLC3A2, SLC7A7 [PMID 9878049, 11311135, 14681455, 23940088, 36830670].
Found in complexes with one another: SLC3A2, SLC7A8 [PMID 11507094, 14681455, 33758168, 36310334].
Found in complexes with one another: SCNN1A, SCNN1B, SCNN1D, SCNN1G [PMID 7499195, 12136275, 14681455, 15821171, 16423824, 21775436 and 1 more].
Found in complexes with one another: SLC3A1, SLC7A9 [PMID 14681455, 32494597, 32817565].